Reaction: H2O + ABZ-LQSGFRK(DNP)-NH2 <-> SGFRK(DNP)-NH2 + ABZ-LQ (SABIO-RK)

SARS coronavirus: SARS coronavirus main proteinase (EC 3.4.22.69), 1a (P0C6U8), rep (P0C6X7). Source: Increase of SARS-CoV 3CL peptidase activity due to macromolecular crowding effects in the milieu composition (PMID 21087086).
  - H2O + ABZ-LQSGFRK(DNP)-NH2 => SGFRK(DNP)-NH2 + ABZ-LQ; rate law Michaelis-Menten; recombinant; pH 7.5, 25 °C; concentration(unknown compound) 4.8e-07 M, Km(ABZ-LQSGFRK(DNP)-NH2) 2.3e-05 ± 5e-06 M, kcat/Km(ABZ-LQSGFRK(DNP)-NH2) 130 M^-1 s^-1, kcat 0.003 ± 0.001 s^-1
  - ABZ-LQSGFRK(DNP)-NH2 + H2O => SGFRK(DNP)-NH2 + ABZ-LQ; activated by Sodium sulfate; rate law Michaelis-Menten; recombinant; pH 7.5, 25 °C; concentration(Sodium sulfate) 1 M, concentration(unknown compound) 5e-08 M, Km(ABZ-LQSGFRK(DNP)-NH2) 1.7e-06 ± 3e-07 M, kcat/Km(ABZ-LQSGFRK(DNP)-NH2) 1.2e+04 M^-1 s^-1, kcat 0.02 ± 0.001 s^-1